Organism: Bos taurus
Type: enzyme
General function: Involved in calcium ion binding
Specific function: Cadherins are calcium-dependent cell adhesion proteins. They preferentially interact with themselves in a homophilic manner in connecting cells; cadherins may thus contribute to the sorting of heterogeneous cell types.

Associated metabolites
Calcium

Protein: Cadherin-3 (gene CDH3, UniProt P19535, BMDBP02771)